LHFPL6 (Homo sapiens): relations recorded in Comparative Toxicogenomics Database
Gene-to-gene relations here were derived automatically, often by joining two papers through a shared chemical. They need not mean that one gene acts on the other.

LHFPL6 has its expression controlled by INS [PMID 28628672]; NOG [PMID 27188386].
LHFPL6 is affected by (-)-epigallocatechin 3-gallate [PMID 22079256]; 3-isobutyl-1-methyl-7H-xanthine [PMID 28628672]; Arsenic Trioxide [PMID 15070760, 15761015]; Copper [PMID 20971185]; N(alpha)-methyl-L-tryptophan [PMID 31054353]; N-methyl-4-phenylpyridinium [PMID 24810058]; S-(1,2-dichlorovinyl)-L-cysteine [PMID 35811015]; aflatoxin B1 [PMID 30157460]; aldehyde [PMID 25014914]; all-trans-retinoic acid [PMID 33167477]; aristolochic acid A [PMID 33212167]; benzo[a]pyrene diol epoxide I [PMID 20382639]; benzo[e]pyrene [PMID 30157460]; bis(2-ethylhexyl) phthalate [PMID 31163220]; bisphenol A [PMID 28628672]; bisphenol F [PMID 28628672]; butanal [PMID 26079696]; cadmium atom [PMID 24376830, 35301059]; carbamazepine [PMID 25979313]; cinnamaldehyde [PMID 19524605]; cisplatin [PMID 19561079, 27392435]; cobalt dichloride [PMID 19320972]; cyclosporin A [PMID 20106945]; cylindrospermopsin [PMID 24921660]; cytarabine [PMID 21198554].
LHFPL6 is affected by dexamethasone [PMID 28628672]; dorsomorphin [PMID 27188386]; doxorubicin [PMID 29803840]; entinostat [PMID 26272509, 27188386]; fonofos [PMID 22847954]; hydrogen peroxide [PMID 18951874]; indometacin [PMID 28628672]; isotretinoin [PMID 20436886]; lipopolysaccharide [PMID 27339419, 35811015]; mercury dibromide [PMID 26272509, 27188386]; methapyrilene [PMID 30157460]; methylmercury chloride [PMID 23179753, 27188386, 28001369]; panobinostat [PMID 26272509, 27188386]; paracetamol [PMID 22230336, 29067470, 33387578]; parathion [PMID 22847954]; pentanal [PMID 26079696]; phenylmercury acetate [PMID 26272509, 27188386]; potassium chromate [PMID 22079256, 22714537]; progesterone [PMID 20864642, 21540246]; propanal [PMID 26079696]; silicon dioxide [PMID 25351596, 25895662]; sunitinib [PMID 31533062]; terbufos [PMID 22847954]; thapsigargin [PMID 22378314]; theophylline [PMID 18951874].
LHFPL6 is affected by trichostatin A [PMID 24935251, 26272509, 27188386]; valproic acid [PMID 19101580, 23179753, 24383497, 24935251, 25979313, 26272509 and 2 more]; vorinostat [PMID 26272509]; zoledronic acid [PMID 24714768].